Compound: N,N-Diethyl-m-toluamide
KEGG compound C10935
Also called: Diethyltoluamide; DEET

Properties:
* Formula: C12H17NO
* Exact mass: 191.1310
* Mol weight: 191.27

Classification:
* Pesticides > Pesticides > Others > Insect repellents

Comment:
* Same as: D02379

Cross-references:
* CAS: 134-62-3
* PubChem: 13118
* ChEBI: 7071
* PDB-CCD: DE3[PDBj]
* J-GLOBAL: J5.598K
